# naltrindole
Type: synthetic organic

Targets:
- δ receptor [Oprd1] (antagonist; pKi 10.7; mouse; PMID 8114680)
- δ receptor [OPRD1] (antagonist, selective; pKi 9.7; human; PMID 9686407, 2832195)
- κ receptor [Oprk1] (antagonist; pIC50 7.4; mouse; PMID 8393575)
- κ receptor [Oprk1] (antagonist; pKi 7.9; rat; PMID 8240268)
- κ receptor [OPRK1] (antagonist; pKi 8.0; human; PMID 9686407)
- μ receptor [OPRM1] (antagonist; pKi 8.2; human; PMID 9686407)